MNXR171929: reaction in the MetaNetX namespace

Reaction: FADH2 (MNXM1105762) + 2 H(+) (MNXM1) + O2 (MNXM735438) + chloride (MNXM735978) + ilicicolin B (MNXM748306) = FAD (MNXM1364149) + ilicicolin A (MNXM748307) + 2 H2O (WATER)
Mass and charge balanced.

The same reaction in each source database:
- Rhea 63084: ilicicolin B + FADH2 + chloride + O2 = ilicicolin A + FAD + 2 H2O + H(+)
